APEX1: pathway-derived functional interactions
Reactome functional interaction network. Organism: Homo sapiens.

- APEX1 acts on [activation] ARNT, EPAS1.
- APEX1 is acted on by [activation] PARG.
- APEX1 is acted on by [expression control] ATF1, ATF3, FOS, MAX, MYC, SP1, TFAP2A, USF1, USF2.
- APEX1 is functionally linked, without direction, to [same complex, shared input] FEN1, LIG1, PCNA, POLB, POLD1, POLD2, POLD3, POLD4, RFC1, RFC2, RFC3, RFC4, RFC5, RPA1, RPA2, RPA3.
- APEX1 is functionally linked, without direction, to [shared input] MBD4, MPG, MUTYH, NTHL1, OGG1, PARP1, SMUG1, TDG, UNG.